Type: peptide

Targets:
- Y1 receptor [Npy1r] (agonist, full agonist; pKi 10.2; rat; PMID 9145427)
- Y2 receptor [NPY2R] (agonist, full agonist; pKi 9.5; human; PMID 7592910)
- Y2 receptor [Npy2r] (agonist, full agonist; pKi 10.0; rat; PMID 11408607)
- Y4 receptor [Npy4r] (agonist, full agonist; pKi 6.3; rat; PMID 9210181)
- Y4 receptor [Npy4r] (agonist, full agonist; pKi 6.3-8.5; rat; PMID 9145427, 9210181)
- Y4 receptor [Npy4r] (agonist, full agonist; pIC50 6.3-8.5; mouse; PMID 8641440)
- Y5 receptor [NPY5R] (agonist, full agonist; pKi 8.9; human; PMID 8824284)
- Y5 receptor [Npy5r] (agonist, full agonist; pKi 9.0; rat; PMID 8824284)

Ligand: peptide YY